Schematic depiction of production and sensing mechanisms for type I interferons (IFNs)
Type I interferons and endoplasmic reticulum stress in health and disease. Jenny Sprooten, et al. Int Rev Cell Mol Biol. 2020;350:63-118. PMC7104985, Fig. 1

A schematic depiction of production and sensing mechanisms for type I interferons (IFNs). Danger signals like lipopolysaccharide (LPS) or different nucleic acid species (single-stranded RNA or ssRNA, double-stranded RNA or dsRNA, CpG DNA) bind their cognate receptors like, Toll-like receptors (TLRs), retinoic acid-inducible gene I (RIG-I), melanoma differentiation-associated protein 5 (MDA5), or cyclic GMP-AMP (cGAMP) synthase (cGAS). These receptors execute a complex intracellular pathway that ultimately leads to the activation of transcription factors like IFN regulatory factor (IRF)-3/7 that eventually transcribe IFNα/β, which are thereafter translated and secreted. Upon extracellular emergence, IFNα/β bind to the IFNα receptor (IFNAR) complex, which causes activation of tyrosine kinase 2 (TYK2) and receptor-associated janus kinase 1 (JAK1). This eventually activates various downstream pathways that primarily aim to induce production of various interferon-stimulated genes (ISGs) derived protein products but also modulate cellular homeostasis. Of note, the inflammatory potential of IFNα/β is often limited by ubiquitination (Ub)-driven, lysosomal degradation of the IFNAR complex. AKT, protein kinase B alpha; ER, endoplasmic reticulum; IKKβ, I-kappa-B kinase beta; IKKɛ, I-kappa-B kinase epsilon; IRS1/2, insulin receptor substrate 1; ISRE, interferon-stimulated response element; MAVS, mitochondrial antiviral signaling protein; mTOR, mechanistic target of rapamycin; NF-κB, nuclear factor kappa-light-chain-enhancer of activated B cells; PI-3K, phosphoinositide-3-kinase; STAT1/2/3/4/5/6, signal transducer and activator of transcription 1/2/2/4/5/6; STING, stimulator of interferon genes; TBK1, TANK-binding kinase 1.

Candidate Homo sapiens genes, from OCR of the figure and alias matching: JAK1, TYK2, TLR4, STAT1, TLR8, TLR7, IRS1, IRS2, MAVS, TLR9, TLR3, STAT2, STAT4, STAT3, STAT6, CGAS, TBK1, MTOR, IRF3, IRF7
